Mechanistic diagrams indicate that in osteoporosis, miR‐497 could promote osteoblast proliferation and collagen synthesis, and inhibit osteoblast apoptosis through inhibiting LRG1 and activating TGF‐B1/Smads signalling pathway
MicroRNA‐497 elevation or LRG1 knockdown promotes osteoblast proliferation and collagen synthesis in osteoporosis via TGF‐β1/Smads signalling pathway. ZhengTao Gu, et al. J Cell Mol Med. 2020 Nov;24(21):12619-12632. PMC7687005, F8

The mechanistic diagrams indicate that in osteoporosis, miR‐497 could promote osteoblast proliferation and collagen synthesis, and inhibit osteoblast apoptosis through inhibiting LRG1 and activating TGF‐β1/Smads signalling pathway. The miR‐497 mimics inhibited the expression of the LRG1 gene and activated TGF‐β1/Smads signalling pathway, including elevated expression of TGF‐β1, Smad3, Smad4 and p‐Smad2/3, and decreased expression of Smad7, thereby promoting osteoblast proliferation and collagen synthesis, and suppressing osteoblast apoptosis

Candidate Homo sapiens genes, from OCR of the figure and alias matching: LRG1, SMAD7, SMAD2, SMAD3, SMAD4
Candidate Mus musculus genes, from OCR of the figure and alias matching: Lrg1, Smad7, Smad2, Smad3, Smad4
